A drug

Properties:
  Formula: C22H24ClN5O
  Exact mass: 409.1669
  Mol weight: 409.91

Efficacy:
  Antipsychotic, Vasopressin receptor antagonist

Targets:
  AVPR1A

Pathways of the targets:
  Neuroactive ligand-receptor interaction (hsa04080)

The drug described above: Balovaptan (USAN/INN)
KEGG drug D11476

Classification:
  Target-based classification of drugs > G Protein-coupled receptors > Rhodopsin family > Vasopressin > AVPR1A

Comment:
  Treatment of autism

Cross-references:
  CAS: 1228088-30-9
  PubChem: 384585452
